Chlordecone
Ictalurus punctatus, Comparative Toxicogenomics Database, MeSH D007631

Interactions in context:
- Chlordecone inhibits the reaction [Estradiol binds to ESR1 protein] (PMID 9439733)
